SNX19: innate immunity interactions
Curated in InnateDB. Organism: Homo sapiens.

- E2F1 interacts with SNX19 (physical association; SNX19 dna). chromatin immunoprecipitation assay, epithelial cell, cervical cancer cell line, PMID 11564866
- E2F4 interacts with SNX19 (physical association; SNX19 dna). chromatin immunoprecipitation assay, epithelial cell, cervical cancer cell line, PMID 11564866
- RB1 interacts with SNX19 (physical association; SNX19 dna). chromatin immunoprecipitation assay, epithelial cell, cervical cancer cell line, PMID 11564866
- RBL1 interacts with SNX19 (physical association; SNX19 dna). chromatin immunoprecipitation assay, epithelial cell, cervical cancer cell line, PMID 11564866
- RBL2 interacts with SNX19 (physical association; SNX19 dna). chromatin immunoprecipitation assay, epithelial cell, cervical cancer cell line, PMID 11564866
- SNX19 interacts with ELAVL1 (physical association; SNX19 rna). anti bait coimmunoprecipitation, epithelial cell, cervical cancer cell line, PMID 19322201